PLMT, phospholipid N-methyltransferase (Arabidopsis thaliana)

Lipid-related gene in the LIPID MAPS Proteome Database (LMP010828). Gene ID 844425. UniProt Q9SAH5.

Synonyms: ARABIDOPSIS PHOSPHOLIPID N-METHYLTRANSFERASE; ATPLMT; F23A5.21; F23A5_21; phospholipid N-methyltransferase; PLMT
Alternate names: phospholipid N-methyltransferase
EC Number: 2.1.1.71
Summary: Encodes a single-copy phospholipid N-methyltransferase, involved in phosphatidylcholine biosynthesis. Has specific activity towards phosphatidylmonomethylethanolamine and phosphatidyldimethylethanolamine, but not phosphatidylethanolamine.
Catalytic Activity: S-adenosyl-L-methionine + phosphatidyl-N- dimethylethanolamine = S-adenosyl-L-homocysteine + phosphatidylcholine.
Catalytic Activity: S-adenosyl-L-methionine + phosphatidyl-N- methylethanolamine = S-adenosyl-L-homocysteine + phosphatidyl-N- dimethylethanolamine.
Disruption Phenotype: No visible phenotype under normal growth conditions. {ECO:0000269 PubMed:19366698}.
Function: Catalyzes the S-adenosylmethionine-dependent methylation of ethanolamine-containing phospholipids to produce the abundant membrane lipid phosphatidylcholine (PtdCho). However, in a heterologous yeast expression system, Arabidopsis and soybean PLMTs methylate phosphatidyl-N-methylethanolamine and phosphatidyl-N-dimethylethanolamine but cannot utilize phosphatidylethanolamine as a substrate. {ECO:0000269 PubMed:19366698}.
Pathway: Phospholipid metabolism; phosphatidylcholine biosynthesis.
Similarity: Belongs to the class VI-like SAM-binding methyltransferase superfamily. PEMT/PEM2 methyltransferase family. {ECO:0000305}.
Subcellular Location: Membrane {ECO:0000305}; Multi-pass membrane protein {ECO:0000305}.
KEGG pathways: Glycerophospholipid metabolism; Metabolic pathways
BioCyc pathways: phosphatidylcholine biosynthesis IV; superpathway of phosphatidylcholine biosynthesis
GO function: phosphatidyl-N-dimethylethanolamine N-methyltransferase activity (IDA); phosphatidyl-N-methylethanolamine N-methyltransferase activity (IDA)
GO process: phosphatidylcholine biosynthetic process (IEA); phospholipid biosynthetic process (IMP)
GO component: integral component of membrane (IEA); intracellular membrane-bounded organelle (IDA)
Domains: Phosphatidyl-N-methylethanolamine/N-methyltransferase; Phospholipid methyltransferase